2,5-dichlorotoluene degradation

Source: MetaCyc pathway diagram

Processes:
1. O2 + 2,5-dichlorotoluene + H+ + NADH => NAD+ + (1R,2S)-3,6-dichloro-4-methylcyclohexa-3,5-diene-1,2-diol
   catalysed by: chlorobenzene dioxygenase (chlorobenzene dioxygenase terminal oxidass ferredoxin subunit, chlorobenzene dioxygenase terminal oxidase ferredoxin reductase subunit, chlorobenzene dioxygenase terminal oxidase large subunit, chlorobenzene dioxygenase terminal oxidase small subunit)
2. (1R,2S)-3,6-dichloro-4-methylcyclohexa-3,5-diene-1,2-diol + NAD+ => 3,6-dichloro-4-methylcatechol + H+ + NADH
   catalysed by: TecB
3. 3,6-dichloro-4-methylcatechol + O2 => 2 H+ + 2,5-dichloro-3-methyl-muconate
   catalysed by: chlorocatechol 1,2-dioxygenase
4. 2,5-dichloro-3-methyl-muconate + H+ => 2,5-dichloro-3-methyl-muconolactone
   catalysed by: chloromuconate cycloisomerase
5. 2,5-dichloro-3-methyl-muconolactone + H+ => 3,6-dichloro-3a-methyl-dihydro-3H-furo[3,2-b]furan-2,5-dione
   catalysed by: chloromuconate cycloisomerase
6. 3,6-dichloro-3a-methyl-dihydro-3H-furo[3,2-b]furan-2,5-dione => chloride + 2-chloro-3-methyl-dienelactone + 2 H+
7. H2O + 2-chloro-3-methyl-dienelactone => 2-chloro-3-methyl-maleylacetate + H+
   catalysed by: dienelactone hydrolase

Identifier: PWY-6191
